Pathway figure: All-trans retinoic acid suppresses the angiopoietin-Tie2 pathway and inhibits angiogenesis and metastasis in esophageal squamous cell carcinoma
Paper: All-trans retinoic acid suppresses the angiopoietin-Tie2 pathway and inhibits angiogenesis and metastasis in esophageal squamous cell carcinoma. Na Li, et al. PLoS One. 2017;12(4):e0174555. PMC5378352, F6
Text mining of the figure suggests these Homo sapiens genes: RARB, RARA, BCL2, KDR, FLT1
Text mining of the figure suggests these Mus musculus genes: Rarb, Rara, Bcl2, Kdr, Flt1

Caption: ATRA treatment induces cell apoptosis by controlling cell death regulators (survivin and bcl-2) via RAR-β, inhibits VEGF-VEGFR signaling pathway via RAR-α, and regulates the expression of angiogenic factors (Ang-1, Ang-2 and Tie-2) and angiogenesis. In vivo, ATRA suppressed tumor growth and metastasis. Previously reports and the current study demonstrate that ATRA inhibits cell viability, angiogenesis and metastasis of esophageal cancer cells in vitro and in vivo.
